E3 ubiquitin ligase: Arih1 (ariadne RBR E3 ubiquitin protein ligase 1)
Species: Mus musculus
Database: UbiBrowser, known E3 ligase substrates
Description: E3 family: RING

Substrates (1):
- Cd274 (CD274 antigen): We identify ARIH1 as the E3 ubiquitin ligase responsible for targeting PD-L1 to degradation; PMID 33879767
